MNXR189364: hydrogenase (acceptor)

Reaction: AH2 = H2 + A
Not balanced or not checked.
Compounds:
- AH2 (MNXM1105763; chebi:17499), H4*, charge 0, SMILES [H][*]([H])([H])[H]
- H2 (MNXM1108018; chebi:18276), H2, charge 0, SMILES [H][H]
- A (MNXM35; chebi:13193), H4*, charge 0, SMILES [H][*]([H])([H])[H]
EC numbers: 1.12.99.6 (hydrogenase (acceptor))

The same reaction in each source database:
- Rhea 12116: H2 + A = AH2
